Histone H2A
Type: protein family
Organism: Homo sapiens
Identifier: SIGNOR-PF70
Members: H2AC4, H2AZ1, H2AC11, H2AB1, H2AB2, H2AX, H2AC7, H2AC20, H2AC18, H2AZ2, H2AW, H2AC21, H2AC6, H2AC12, H2AC1, H2AC14, H2AJ

Curated causal relations that act on it:
1. SLBP (Histone RNA hairpin-binding protein) increases the expression of Histone H2A (protein family) by translation regulation.
  Evidence (PMID 19155325; Homo sapiens, U2-OS cell): Synthesis of mature histone mRNA requires only a single processing reaction: an endonucleolytic cleavage between a conserved stem-loop and a purine-rich downstream element to form the 3' end. The stem-loop binding protein (SLBP) is required for processing, and following processing, histone mRNA is transported to the cytoplasm, where SLBP participates in translation of the histone mRNA We used radiolabeled probes generated by PCR targeting the open reading frame (ORF) to detect histones H2A, H2B, H3, H4, and H1 and used 7SK snRNA as a loading control (Fig. 2A). The abundance of histone H2A, H2B, H3, and H4 mRNAs is reduced to 37% to 70% of control levels in the SLBP knockdown cells when compared to the C2 control.
2. RNF168 (E3 ubiquitin-protein ligase RNF168) up-regulates the quantity of Histone H2A (protein family) by ubiquitination.
  Evidence (PMID 31225475; Homo sapiens): L3MBTL2 links RNF8 and RNF168 in the DNA double strand break response. The protein kinase ATM phosphorylates L3MBTL2, which recruits it to the DNA lesion by promoting the interaction between MDC1 and L3MBTL2. L3MBTL2 is subsequently ubiquitinated by RNF8, which acts as a docking site for RNF168, thereby recruiting the ubiquitin ligase to the damage site. RNF168, in turn, ubiquitinates H2A-type histones to amplify the DNA damage response and recruit downstream DNA repair proteins for proper DSB signaling.
3. RNF8 (E3 ubiquitin-protein ligase RNF8) up-regulates Histone H2A (protein family) by ubiquitination.
  Evidence (PMID 20551964; Homo sapiens): Rnf8 and ubc13 ubiquitylate h2a and h2ax, but other substrates probably exist.
4. NuA4 complex (complex: YEATS4, ACTL6A, ACTB, MBTD1, MORF4L2, VPS72, EPC2, KAT5, EP400, BRD8, EPC1, MEAF6, DMAP1, MRGBP, ING3, MORF4L1, RUVBL2, RUVBL1, TRRAP) down-regulates the activity of Histone H2A (protein family) by acetylation.
  Evidence (PMID 14966270; Homo sapiens): NuA4 (for nucleosome acetyltransferase of H4) is a 12-subunit HAT complex responsible for acetylation of histone H4 and H2A N-terminal tails.
5. KDM4C (Lysine-specific demethylase 4C) down-regulates the activity of Histone H2A (protein family) by demethylation.
  Evidence (PMID 29207681; Homo sapiens): As one member of the Jumonji-C histone demethylase family, JMJD2C has the ability to demethylate tri- or di-methylated histone 3 and 2 in either K9 (lysine residue 9) or K36 (lysine residue 36) sites by an oxidative reaction, thereby affecting heterochromatin formation, genomic imprinting, X-chromosome inactivation, and transcriptional regulation of genes.JMJD2C has been proved to be a demethylase for H3K9 methylation, in the manner of catalyzing the demethylation of H3K9me3/me2 (the known repressive markers of gene regulation), a histone mark found in heterochromatin associated with euchromatic transcriptional silencing and heterochromatin formation
6. BRCC3 (Lys-63-specific deubiquitinase BRCC36) down-regulates Histone H2A (protein family) by deubiquitination.
  Evidence (PMID 20656690; Homo sapiens): Brcc36 regulates the abundance of lys(63)-linked ubiquitin chains at chromatin and that one of its substrates is diubiquitinated histone h2a
7. USP16 (Ubiquitin carboxyl-terminal hydrolase 16) down-regulates the activity of Histone H2A (protein family) by deubiquitination.
  Evidence (PMID 17914355; Homo sapiens): Here we report the identification and functional characterization of the major deubiquitinase for histone H2A, Ubp-M (also called USP16). Ubp-M prefers nucleosomal substrates in vitro, and specifically deubiquitinates histone H2A but not H2B in vitro and in vivo. This study identifies the major deubiquitinase for histone H2A and demonstrates that H2A deubiquitination is critically involved in cell cycle progression and gene expression.
8. RPS6KA5 (Ribosomal protein S6 kinase alpha-5) down-regulates Histone H2A (protein family) by phosphorylation.
  Evidence (PMID 15010469; Homo sapiens): We found that msk1 phosphorylated histone h2a on serine 1, and mutation of serine 1 to alanine blocked the inhibition of transcription by msk1.
9. Polycomb repressive complex 1 (complex: BMI1, PCGF2, PHC1, CBX2, PHC2, RNF2) down-regulates the activity of Histone H2A (protein family) by ubiquitination.
  Evidence (PMID 25519132; Homo sapiens): Mechanism of transcriptional activation. PRC1 can monoubiquitinate H2AK119 through its RING1B component.
10. RING1 (E3 ubiquitin-protein ligase RING1) down-regulates the activity of Histone H2A (protein family) by ubiquitination.
  Evidence (PMID 16359901; Mus musculus, MEF cell): Polycomb group (PcG) proteins exist in at least two biochemically distinct protein complexes, the EED-EZH2 complex and the PRC1 complex, that respectively possess H3-K27 methyltransferase and H2A-K119 ubiquitin E3 ligase activities. How the enzymatic activities are regulated and what their role is in Hox gene silencing are not clear. Here, we demonstrate that Bmi-1 and Ring1A, two components of the PRC1 complex, play important roles in H2A ubiquitylation and Hox gene silencing. We show that both proteins positively regulate H2A ubiquitylation.